Pathway figure: Diagram illustrating the DNA base excision repair (BER) pathway
Paper: An Overview of DNA Repair in Amyotrophic Lateral Sclerosis. Fabio Coppedè. ScientificWorldJournal. 2011;11:1679-1691. PMC3201689, F1
Text mining of the figure suggests these Homo sapiens genes: APEX1, AGT, POLB, FEN1, XRCC1, LIG3, LIG1
Text mining of the figure suggests these Mus musculus genes: ac, Apex1, act, Agt, Polb, Fen1, Xrcc1, Lig3, Lig1

Caption: Diagram illustrating the DNA base excision repair (BER) pathway. In this pathway, a DNA glycosylase catalyzes the removal of a damaged base, creating an abasic (AP) site. The APEX1 endonuclease catalyzes the incision of the DNA backbone leaving behind a 5′-deoxyribose phosphate (5′dRP, indicated with a black circle). In short-patch BER, polymerase β (Pol β) displaces the AP site and polymerizes DNA to fill in the gap. Pol β then catalyzes the removal of the displaced AP site, and the ligase III/XRCC1 complex seals the ends. If the 5′dRP is refractory to the action of Pol β, then an additional synthesis of DNA (long-patch BER) is required to displace the modified 5′-sugar phosphate as part of a flap (in grey), which is then removed by flap endonuclease (FEN1). Pol β adds the first nucleotide into the gap and is substituted by polymerase δ/ε which continues long-patch BER. DNA ligase I (LIG1) completes the long-patch pathway.
